Reaction: H2O + Mezlocillin sodium <-> Substituted beta-amino acid (SABIO-RK)
MetaNetX Reaction: MNXR134118

Bacteroides fragilis: beta-lactamase (EC 3.5.2.6), ccrA (P25910). Source: Biochemical characterization of the metallo-beta-lactamase CcrA from Bacteroides fragilis TAL3636 (PMID 1510410).
  - H2O + Mezlocillin sodium => Substituted beta-amino acid; rate law Michaelis-Menten; recombinant; pH 7.2, 25 °C; kcat 85 s^-1, Km(Mezlocillin sodium) 0.00011 M
Serratia fonticola: beta-lactamase (EC 3.5.2.6), P80545. Source: Characterization and amino acid sequence analysis of a new oxyimino cephalosporin-hydrolyzing class A beta-lactamase from Serratia fonticola CUV (PMID 9300809).
  - Mezlocillin sodium + H2O => Substituted beta-amino acid; rate law Michaelis-Menten; recombinant; pH 7, 37 °C; Km(Mezlocillin sodium) 1.5e-05 M, kcat/Km(Mezlocillin sodium) 1.7e+07 M^-1 s^-1, kcat 255 s^-1